Organism: Escherichia coli K-12
EC: 2.4.2.1
Copies in the complex: 6

Reactions catalysed
Adenine + Ribose 1-phosphate => Phosphate + Adenosine
Inosine + Phosphate => Ribose 1-phosphate + Hypoxanthine
Guanosine + Phosphate => Ribose 1-phosphate + Guanine
Adenosine + Phosphate => Adenine + Ribose 1-phosphate
Deoxyinosine + Phosphate <=> Hypoxanthine + Deoxyribose 1-phosphate
Deoxyadenosine + Phosphate => Adenine + Deoxyribose 1-phosphate
Deoxyguanosine + Phosphate <=> Guanine + Deoxyribose 1-phosphate

Function
Involved in purine-nucleoside phosphorylase activity. Cleavage of guanosine or inosine to respective bases and sugar-1-phosphate molecules.

Enzyme or complex: purine nucleoside phosphorylase (Purine nucleoside phosphorylase deoD-type, deoD, UniProt P0ABP8)